Curated chemical-gene interactions, Comparative Toxicogenomics Database
Organism: Mammalia

The compound results in decreased activity of protein:
- ATM (PMID 10744722)

Interactions in context:
- the compound inhibits the reaction [ATM results in increased phosphorylation of and results in increased activity of CHEK2 protein] (PMID 10744722)

Effects on cell and tissue processes:
- the compound affects cell cycle (PMID 10744722)

Compound: Caffeine (MeSH D002110)
